Receptor: Gria4
Organism: Rattus norvegicus
Protein name: Glutamate receptor 4

Ligands in cell-cell communication lists:
Nptx1 (Neuronal pentraxin-1): listed by ConnectomeDB2025; PMID 17610819
Prrt1 (Proline-rich transmembrane protein 1): listed by ConnectomeDB2025; inferred from the human pair; PMID 34408636